MMP17 (matrix metallopeptidase 17 (membrane-inserted))
Signalling relations curated in SPIKE. Organism: Homo sapiens.

- Member of: MMPs (family)